Relations of Homo sapiens HSPA8P1 in Comparative Toxicogenomics Database, through Pathway Commons

HSPA8P1 is affected by cylindrospermopsin [PMID 27494769]; sodium arsenite [PMID 34032870].